Organism: Homo sapiens
Source: PhosphoSitePlus disease-associated sites

Proteins with increased modification (4):
- FSCN1 (fascin actin-bundling protein 1): S39-p increased; PMID 20713986
- FYN (FYN proto-oncogene, Src family tyrosine kinase): Y420-p increased; PMID 19934324
- NFATC4 (nuclear factor of activated T cells 4): S259-p increased; PMID 27893713
- PTK2 (protein tyrosine kinase 2): Y397-p increased (FAK pY397 was more nuclear; however, little correlation between pY397 and tumor differentiation); PMID 14603053

Proteins with decreased modification (1):
- WWOX (WW domain containing oxidoreductase): Y33-p decreased; PMID 16115915

Disease: cancer, squamous cell carcinoma
